Equation: 2-deoxy-scyllo-inosamine + NADP(+) = 3-amino-2,3-dideoxy-scyllo-inosose + NADPH + H(+)
Left side:
- 2-deoxy-scyllo-inosamine [2-deoxy-scyllo-inosamine(1+)]: CHEBI:65003; formula C6H14NO4, charge 1; SMILES [NH3+][C@H]1C[C@@H](O)[C@H](O)[C@@H](O)[C@@H]1O
- NADP(+) [NADP(3−)]: CHEBI:58349; formula C21H25N7O17P3, charge -3; SMILES NC(=O)c1ccc[n+]([C@@H]2O[C@H](COP(=O)([O-])OP(=O)([O-])OC[C@H]3O[C@@H](n4cnc5c(N)ncnc54)[C@H](OP(=O)([O-])[O-])[C@@H]3O)[C@@H](O)[C@H]2O)c1
Right side:
- 3-amino-2,3-dideoxy-scyllo-inosose [3-ammonio-2,3-dideoxy-scyllo-inosose(1+)]: CHEBI:65002; formula C6H12NO4, charge 1; SMILES [NH3+][C@H]1CC(=O)[C@H](O)[C@@H](O)[C@@H]1O
- NADPH [NADPH(4−)]: CHEBI:57783; formula C21H26N7O17P3, charge -4; SMILES NC(=O)C1=CN([C@@H]2O[C@H](COP(=O)([O-])OP(=O)([O-])OC[C@H]3O[C@@H](n4cnc5c(N)ncnc54)[C@H](OP(=O)([O-])[O-])[C@@H]3O)[C@@H](O)[C@H]2O)C=CC1
- H(+) [hydron]: CHEBI:15378; formula H, charge 1; SMILES [H+]
Reaction SMILES (left to right): [NH3+][C@H]1C[C@@H](O)[C@H](O)[C@@H](O)[C@@H]1O.NC(=O)C1=CC=C[N+]([C@@H]2O[C@H](COP(=O)([O-])OP(=O)([O-])OC[C@H]3O[C@@H](N4C=NC5=C4N=CN=C5N)[C@H](OP(=O)([O-])[O-])[C@@H]3O)[C@@H](O)[C@H]2O)=C1>>[NH3+][C@H]1CC(=O)[C@H](O)[C@@H](O)[C@@H]1O.NC(=O)C1=CN([C@@H]2O[C@H](COP(=O)([O-])OP(=O)([O-])OC[C@H]3O[C@@H](N4C=NC5=C4N=CN=C5N)[C@H](OP(=O)([O-])[O-])[C@@H]3O)[C@@H](O)[C@H]2O)C=CC1.[H+]
Status: approved, chemically balanced.

Enzymes curated in Swiss-Prot (7 proteins, 7 organisms):
- Streptomyces fradiae (Streptomyces roseoflavus): neoA (Q53U21; experimental; PMID:16506694)
- Micromonospora echinospora (Micromonospora purpurea): gacH (Q70KF0)
- Streptoalloteichus tenebrarius (strain ATCC 17920 / DSM 40477 / JCM 4838 / CBS 697.72 / NBRC 16177 / NCIMB 11028 / NRRL B-12390 / A12253. 1 / ISP 5477) (Streptomyces tenebrarius): tobE (Q2MF22)
- Streptomyces kanamyceticus: kanE (Q6L743)
- Streptomyces lividus: livE (Q2MF72)
- Streptomyces paromomycinus (Streptomyces rimosus subsp. paromomycinus): parE (Q2MFP3)
- Streptomyces ribosidificus: rbmC (Q4R0W1)

Literature: PMID:16506694, PMID:19466609

Enzyme classification: EC 1.1.1.329, 2-deoxy-scyllo-inosamine dehydrogenase
Cross-references: MetaCyc RXN-13118; KEGG R10130
Rhea entry RHEA:33879.
